A compound

Reactions:
- this compound + H2O <=> Phosphatidate + Glycoprotein inositol (R04149, EC 3.1.4.50)

This compound is Glycoprotein phosphatidylinositol.
KEGG compound C04195

Comment:
- Generic compound in reaction hierarchy

Cross-references:
- PubChem: 6868
